Cysteine and methionine metabolism and One carbon pool by folate in Kluyveromyces lactis NRRL Y-1140
Subsystem of OptFlux repository model iOD907, a genome-scale metabolic model of Kluyveromyces lactis NRRL Y-1140. It holds 1 reaction and 1 gene.

1. R00946 C3 (5-Methyltetrahydrofolate+L-Homocysteine=>Tetrahydrofolate+L-Methionine) (00548), EC 2.1.1.13
   C00155 L-Homocysteine + C00440 5-Methyltetrahydrofolate => C00073 L-Methionine + C00101 Tetrahydrofolate  (cytoplasmic)
   Genes: MET6_KLULA_KLLA0E20065g
   KEGG R00946